gibberellin biosynthesis II (early C-3 hydroxylation)

Organisms with evidence: Arabidopsis thaliana col, Cucurbita maxima
Source: MetaCyc

Reactions in order:
1. gibberellin A12 + 2-oxoglutarate + oxygen => gibberellin A14 + succinate + CO2 (EC 1.14.11.-; RXN-6544)
   enzyme: gibberellin A12,oxoglutarate:oxygen oxidoreductase [Cucurbita maxima], encoded by GA3ox1 (O24417)
2. gibberellin A14 + oxygen + 2-oxoglutarate => gibberellin A37 + CO2 + succinate (EC 1.14.11.-; RXN-7589)
   enzyme: (gibberellin-14), 2-oxoglutarate:oxygen oxidoreductase [Arabidopsis thaliana], encoded by GA20ox1 (At4g25420)
   enzyme: (gibberellin-14), 2-oxoglutarate:oxygen oxidoreductase [Cucurbita maxima], encoded by GA20ox2 (O23762)
3. gibberellin A15 (open lactone form) + 2-oxoglutarate + oxygen => gibberellin A37 + succinate + CO2 (EC 1.14.11.-; RXN-6522)
   enzyme: gibberellin A15,oxoglutarate:oxygen oxidoreductase [Cucurbita maxima], encoded by GA3ox1 (O24417); cofactors: Fe2+; activated by L-ascorbate
   enzyme: (gibberellin-15),2-oxoglutarate:oxygen oxidoreductase (3β-hydroxylating) [Arabidopsis thaliana], encoded by GA3ox1 (At1g15550)
4. gibberellin A37 + 2-oxoglutarate + oxygen => gibberellin A36 + succinate + CO2 + H2O (EC 1.14.20.-; RXN-7590)
   enzyme: (gibberellin-37), 2-oxoglutarate:oxygen oxidoreductase [Cucurbita maxima], encoded by GA20ox2 (O23762)
   follows step 2
5. gibberellin A36 + oxygen + 2-oxoglutarate + NADP+ => gibberellin A4 + succinate + 2 CO2 + NADPH (EC 1.14.11.-; RXN-7591)
   enzyme: (gibberellin-36), 2-oxoglutarate:oxygen oxidoreductase [Cucurbita maxima], encoded by GA20ox2 (O23762)
   enzyme: (gibberellin-36), 2-oxoglutarate:oxygen oxidoreductase [Arabidopsis thaliana], encoded by GA20ox1 (At4g25420)

Genes (3): GA3ox1, GA20ox1, GA20ox2

Identifier: PWY-5036
Pathway class: Gibberellin biosynthesis
Part of: superpathway of gibberellin biosynthesis
Linked pathways: gibberellin A15 (open lactone form) -> gibberellin biosynthesis I (non C-3, non C-13 hydroxylation); gibberellin A12 -> gibberellin A12 biosynthesis
Expected taxonomic range: Viridiplantae
References: PMID 12475622, 9286114, 11986764, 5638147, 6126862, 2236013

Summary:
General Background

At the time of this review, 136 fully characterized gibberellins (starting with GA1 [PMID 5638147]) have been identified in more than a hundred vascular plant species, seven bacteria and seven fungi [PMID 11986764]. Of these gibberellins only a few have biological activity. Many of the GAs identified early in the history of the discovery of these hormones are the ones which possess the highest biological activity. These include GA1, GA3, GA4, GA5, GA6 and GA7. GA1 is the most active GA for stem elongation in Zea mays and Pisum sativum, while GA4 is the most active GA in Cucurbitaceae and in Arabidopsis thaliana. GA3 (gibberellic acid), on the other hand, has been identified in more than 40 plants and is the major GA in the fungus Fusarium fujikuroi. GA3 is used commercially to promote seed germination, stem elongation and fruit growth. In Lolium, GA5 and GA6 have been shown to enhance flowering, whilst GA1 and GA4 enhanced stem elongation [PMID 12475622].

Gibberellins are diterpenes which, in higher plants, are synthesized in the plastids from glyceraldehyde-3-phosphate and pyruvate via the isopentenyl diphosphate (IPP). They all have either 19 or 20 carbon units grouped into either four or five ring systems (see C20-gibberellin skeleton and C19-gibberellin skeleton, respectively). The fifth ring is a lactone ring. GAs containing a tetracyclic ent-gibberellane structure (C20-gibberellin skeleton) are called C20-GAs, whereas GAs containing a pentacyclic 20-nor-ent-gibberellane structure (C19-gibberellin skeleton) are called C19-GAs. C20-GAs do not usually have biological activity but can be metabolized to active C19-GAs (note that not all C19-GAs are bioactive).

Gibberellins are believed to be synthesized in young tissues of the shoot and also the developing seed. It is uncertain whether young root tissues also produce gibberellins. There is also some evidence that leaves may be the source of some biosynthesis.

Active gibberellins show many physiological effects, each depending on the type of gibberellin present as well as the species of plant. Some of the physiological processes stimulated by gibberellins are: i) stimulation of stem elongation by stimulating cell division and elongation, ii) stimulation of bolting/flowering in response to long days, iii) interruption of seed dormancy in plants requiring stratification or light to induce germination, iv) stimulation of enzyme production (α-amylases) in germinating cereal grains for mobilization of seed reserves, v) induction of maleness in dioecious flowers (sex expression), vi) parthenocarpic (seedless) fruit development, and vii) delay of senescence in leaves and citrus fruits.

Certain commercial chemicals which are used to stunt growth do so in part because they block the synthesis of gibberellins. Some of these chemicals are phosphon D, AMO-1618, cycocel, ancymidol and paclobutrazol (more inhibitors of GA biosynthesis can be found in [Sponsel04]). During active growth, the plant will maintain gibberellin homeostasis by metabolizing most gibberellins by rapid hydroxylation to inactive conjugates. Active gibberellin A3 is degraded much slower which helps to explain the symptoms observed in the disease bakanae caused by the rice pathogen Fusarium fujikuroi. This pathogen produces large amounts of GA3 which it secretes. Inactive conjugates might be stored or translocated via the phloem and xylem before their release (activation) at the proper time and in the proper tissue.

About This Pathway

GA12, the first true gibberellin is synthesized in plastids (see GA12 biosynthesis). It is then further oxidized in the cytosol to a wide range of gibberellins. Depending on the sequence of hydroxylation at the 3β- and 13-positions, parallel pathways branch from GA12 to the C19-GAs, the number and prevalence of these branch pathways varying from species to species. The presence of the early C3-hydroxylation branch pathway, a pathway originating from GA12 and leading to the hydroxylated C19 GA4 via formation of GA14 has been demonstrated in particular in the developing seedlings and endosperm of the pumpkin Cucurbita maxima [PMID 6126862, 9286114]. It was also shown that GA15 could be the subject of C3-hydroxylation, thereby linking the C-3 hydroxylation pathway to the gibberellin biosynthesis I (non C-3, non C-13 hydroxylation).

Enzymes: The reactions of this pathway are catalyzed by 2-oxoglutarate-dependent dioxygenases. The first enzyme, gibberellin 3β-hydroxylase catalyzes the hydroxylation of the C-3 carbon of GA12 or GA15. These enzymes generally have broad spectrum of substrates and do not therefore specifically catalyze the early C-3 hydroxylation but also the 3β-hydroxylation reactions of late C-3 hydroxylation pathways. (Note: one pumpkin enzyme encoded by GA3ox3, however, was shown to specifically catalyze the late C-3 hydroxylation of GA9 to GA4). Gibberellin 20-oxidase, catalyzes the removal of C-20, thereby forming the C19-skeleton in GA4. This enzyme performs the sequential oxidation of C-20 to the alcohol and aldehyde, followed by the removal of the C atom through formation of the 4, 10-lactone ring. The alcohol intermediates (GA15 and GA37) must be in their open lactone form (free alcohol) to be catalyzed by the enzyme. Those gibberellins are however extracted from plants in their closed δ-lactone form (gibberellin A15 (closed lactone form) and gibberellin A37 (closed lactone form)) which is no longer oxidized by GA20-oxidases. Although it is not certain whether this form occurs naturally in planta or is an artifact of the extraction procedure, it is interesting to note that spinach cell-free extracts contain an enzyme able to catalyze the conversion of the δ-lactone form to some free alcohol forms [Ward97].
